5-Deoxystrigol Biosynthesis (SMP0012018, PW012878)

Organism: Arabidopsis thaliana
Category: Metabolite Pathway / Metabolic

Steps:
1. B-Carotene <=> 9-cis-β-Carotene; enzyme: beta-carotene isomerase (D27); EC 5.2.1.14; in Chloroplast
2. Oxygen + 9-cis-β-Carotene => 9-cis-10'-apo-β-carotenal + β-Ionone; enzyme: 9-cis-beta-carotene 9',10'-cleavage dioxygenase (CCD7); EC 1.13.11.68; in Chloroplast
3. 2 Oxygen + 9-cis-10'-apo-β-carotenal => carlactone + (2E,4E,6E)-7-hydroxy-4-methylhepta-2,4,6-trienal; enzyme: carlactone synthase (CCD8); EC 1.13.11.69; in Chloroplast
4. oxidized electron acceptor + Oxygen + carlactone => carlactone carboxylate + reduced electron acceptor + Hydrogen Ion; enzyme: cytochrome P450 monooxygenase (CYP711A1); EC 1.14.-.-
5. carlactone carboxylate + oxidized electron acceptor + Hydrogen Ion => 5-deoxystrigol + reduced electron acceptor; enzyme: cytochrome P450 monooxygenase (CYP711A1)

Linked pathways:
beta-carotene biosynthesis via B-Carotene

Proteins:
carlactone synthase (CCD8, Q8VY26); 9-cis-beta-carotene 9',10'-cleavage dioxygenase (CCD7, Q7XJM2); cytochrome P450 monooxygenase (CYP711A1, B9DFU2); beta-carotene isomerase (D27, Q7XA78)

Metabolites:
(2E,4E,6E)-7-hydroxy-4-methylhepta-2,4,6-trienal; 5-deoxystrigol; 9-cis-10'-apo-β-carotenal; 9-cis-β-Carotene; B-Carotene; Hydrogen Ion; Oxygen; carlactone; carlactone carboxylate; oxidized electron acceptor; reduced electron acceptor; β-Ionone

Summary:
5-Deoxystrigol Biosynthesis is a pathway that has not yet become fully elucidated. Beginning in the chloroplast and potentially finishing in the cytosol, the pathway follows the synthesis of 5-deoxystrigol from beta-carotene. 5-Deoxystrigol is a strigolactone, a plant hormone that stimulates the branching and growth of symbiotic arbuscular mycorrhizal fungi and inhibits plant shoot branching. Strigolactones share a common C19 structure composed of a tricyclic lactone (A, B, and C rings) connected to a second lactone (D ring) by an enol ether bridge. 5-deoxystrigol is the precursor of other beta-oriented C-ring strigolactones (strigol-configured strigolactones) (PMID: 25425668). First, beta-carotene isomerase catalyzes the conversion of beta-carotene into 9-cis-beta-carotene with the help of an iron cofactor. Second, 9-cis-beta-carotene 9',10'-cleavage dioxygenase converts 9-cis-beta-carotene and oxygen to 9-cis-10'-apo-beta-carotenal and beta-ionone with the help of an Fe2+ cofactor. Third, carlactone synthase converts 9-cis-10'-apo-beta-carotenal and oxygen to carlactone and (2E,4E,6E)-7-hydroxy-4-methylhepta-2,4,6-trienal with the help of an Fe2+ cofactor. The final two reactions are not completely understood and may occur in the cytosol. Cytochrome P450 monooxygenase is theorized to catalyze the fourth reaction whereby carlactone is conveted into carlactone carboxylate. It requires heme as a cofactor. This same enzyme could possibly also catalyze the fifth reaction in which 5-deoxystrigol is made.

References:
PMID 22422982, PMID 25425668, PMID 27194725, PMID 11130712, PMID 27862469, PMID 14593172, PMID 15268852, PMID 10617197